Receptor: Q31093
Organism: Mus musculus

Ligands in cell-cell communication lists:
B2m (Beta-2-microglobulin): listed by OmniPath ligrecextra; PMID 11169396, 28636952, 33961781, 20483783
Calr (Calreticulin): listed by OmniPath ligrecextra; PMID 32196115